Solute carrier family 35 member A2 (gene SLC35A2, UniProt Q0V8N0, BMDBP02070)

Organism: Bos taurus
Type: enzyme
General function: Carbohydrate transport and metabolism

Associated metabolites
Sucrose